LPS lipid A biosynthesis in Lactobacillus johnsonii (strain CNCM I-12250 / La1 / NCC 533)

Class: Bacterial outer membrane biogenesis

Member: Bifunctional protein GlmU, gene glmU (LJ_0208), UniProt Q74LH7, EC 2.7.7.23, 2.3.1.157
  alpha-D-glucosamine 1-phosphate + acetyl-CoA = N-acetyl-alpha-D-glucosamine 1-phosphate + CoA + H(+) [RHEA:13725]
  N-acetyl-alpha-D-glucosamine 1-phosphate + UTP + H(+) = UDP-N-acetyl-alpha-D-glucosamine + diphosphate [RHEA:13509]
  Cofactors: Mg(2+)
  Location: Cytoplasm
  Evidence for the pathway: by sequence model
